EC 5.4.1.4: D-galactarolactone isomerase (BRENDA)
Reaction: D-galactaro-1,5-lactone = D-galactaro-1,4-lactone
Class: Isomerases > Intramolecular transferases > Transferring acyl groups
Synonyms: GLI
BRENDA pathways: degradation of sugar acids
MetaCyc pathways: D-galacturonate degradation II; D-glucuronate degradation II

Bouvier, J.; Groninger-Poe, F.; Vetting, M.; Almo, S.; Gerlt, J. Galactaro delta-lactone isomerase Lactone isomerization by a member of the amidohydrolase superfamily (2014), Biochemistry, 53, 614-616 .
Organisms: Agrobacterium tumefaciens, Agrobacterium tumefaciens C58
Protein: Atu3138 (A9CEQ7) [Agrobacterium tumefaciens, Agrobacterium tumefaciens C58]
Natural substrates and products: D-galactaro-1,5-lactone -> D-galactaro-1,4-lactone [Agrobacterium tumefaciens, Agrobacterium tumefaciens C58]
Metals and ions: the presence of Ca2+, Co2+, Mg2+, Mn2+, Ni2+, or Zn2+ does not increase the rate of the enzymatic reaction [Agrobacterium tumefaciens]
kcat: 16 s-1 for D-galactaro-1,5-lactone (mutant enzyme N240D, pH and temperature not specified in the publication) [Agrobacterium tumefaciens]
kcat/KM: 3.6 mM-1 s-1 for D-galactaro-1,5-lactone (mutant enzyme N240D, pH and temperature not specified in the publication) [Agrobacterium tumefaciens]
Variants: N240D (the substitution produces a 28fold decrease in activity) [Agrobacterium tumefaciens]
Names used: D-galactarolactone isomerase [Agrobacterium tumefaciens]; galactaro delta-lactone isomerase [Agrobacterium tumefaciens]; GLI [Agrobacterium tumefaciens]